Pathway figure: Further Case for Targeting PRMT5 and the ERK1/2 and PI3K Pathways in CRC
Paper: A Further Case for Targeting PRMT5 and the ERK1/2 and PI3K Pathways in CRC. Mark Spivak, et al. Int J Mol Sci. 2025 Nov;26(21). PMC12609650, F2
Text mining of the figure suggests these Homo sapiens genes: EGFR, KRAS, PIK3CA, BRAF, MAP2K1, AKT1, MAPK1, PRMT5, MTOR, PTEN, FGFR3

Caption: The receptor proteins EGFR and FGFR3, the ERK1/2 pathway proteins KRAS, BRAF, MEK (MAP2K1), and ERK (MAPK1), and lastly the PI3K pathway proteins AKT (AKT1), mTOR, and PTEN are shown to interact with PRMT5 in the STRING database (Interaction score > 0.150)
